Relations of Homo sapiens CDK5R1 in Comparative Toxicogenomics Database, through Pathway Commons
Gene-to-gene relations here were derived automatically, often by joining two papers through a shared chemical. They need not mean that one gene acts on the other.

CDK5R1 has its expression controlled by ESR2 [PMID 19059307]; NOG [PMID 27188386]; PIK3CA [PMID 20453058]; TGFB1 [PMID 30165855].
CDK5R1 has its state changed by ADRA1A [PMID 18242949, 20030735]; ADRA1B [PMID 18242949, 20030735]; ADRA1D [PMID 18242949, 20030735]; ADRA2A [PMID 18242949, 20030735]; ADRA2B [PMID 18242949, 20030735]; ADRA2C [PMID 18242949, 20030735]; AGT [PMID 18242949, 18331727]; AKT1 [PMID 16094411, 18242949]; AQP7 [PMID 11972053, 18242949]; AQP9 [PMID 11972053, 18242949, 19341753]; AS3MT [PMID 18242949, 28537708]; ATP2B1 [PMID 16452157, 18242949]; ATP2B4 [PMID 16452157, 18242949]; BDKRB1 [PMID 18242949]; BDKRB2 [PMID 15363968, 17571167, 18054572, 18242949]; C5 [PMID 18242949, 19284563, 19346296]; CASR [PMID 17041782, 18242949, 19781536, 21562303]; CAV3 [PMID 18242949, 21294223]; CCL11 [PMID 10984371, 18242949]; CCL13 [PMID 10984371, 18242949]; CCL2 [PMID 10984371, 16771778, 18242949]; CCL5 [PMID 10984371, 18242949]; CCL7 [PMID 10984371, 18242949]; CCR10 [PMID 12055238, 18242949]; CCR4 [PMID 12055238, 18242949].
CDK5R1 has its state changed by CCR8 [PMID 12055238, 18242949]; CCR9 [PMID 12055238, 18242949]; CD28 [PMID 14607919, 18242949]; CHRM1 [PMID 12456425, 18242949]; CHRNA7 [PMID 18242949, 21051662, 21715663]; CHRNB2 [PMID 18242949, 21715663]; CTSL [PMID 18242949, 23968587]; CXCL10 [PMID 18242949, 25833952]; CXCL12 [PMID 10984371, 11872090, 18242949]; CXCL2 [PMID 18242949, 25833952]; CXCL5 [PMID 18242949, 25833952]; CXCL8 [PMID 10984371, 11298490, 15748943, 18242949]; CXCL9 [PMID 12517959, 18242949, 25833952]; CXCR1 [PMID 11298490, 12055238, 18242949]; CXCR2 [PMID 11298490, 18242949, 25833952]; CXCR3 [PMID 12055238, 12517959, 18242949, 25833952]; CXCR4 [PMID 12055238, 18242949]; CXCR5 [PMID 12055238, 18242949]; CYP2E1 [PMID 18242949, 19028543]; CYSLTR1 [PMID 8014876, 9934474, 10391245, 10462554, 10509933, 11093801 and 6 more]; CYSLTR2 [PMID 11093801, 18242949]; EDN1 [PMID 18242949, 19429182]; EGF [PMID 11527950, 18242949]; F2 [PMID 2125206, 18242949, 22244921]; F2RL1 [PMID 16793902, 17571167, 18242949].
CDK5R1 has its state changed by F2RL3 [PMID 16702038, 18242949]; GPBAR1 [PMID 18242949, 23022524]; GSTO1 [PMID 16930657, 18242949]; HCAR3 [PMID 18242949, 19237584]; HRH1 [PMID 2419744, 11238657, 18242949, 19443731, 32061592]; HRH4 [PMID 11181941, 17507084, 18242949]; IFNG [PMID 18242949, 23747339, 26609140]; IL1B [PMID 18242949, 23747339]; ITPR1 [PMID 17241155, 18242949]; KCNN4 [PMID 14985237, 18242949]; KDR [PMID 18242949]; KNG1 [PMID 10535458, 15363968, 18054572, 18242949]; OR1D2 [PMID 18242949, 21454470]; P2RX3 [PMID 12694404, 18242949]; P2RX7 [PMID 18242949]; P2RY1 [PMID 12694404, 18242949]; P2RY2 [PMID 18242949]; P2RY4 [PMID 12694404, 18242949]; PAFAH1B1 [PMID 15001556, 18242949]; PDGFB [PMID 18242949, 19576918]; PKD1 [PMID 15001556, 18242949]; PKD2 [PMID 15001556, 18242949]; PLA2G1B [PMID 15528384, 18242949]; PNP [PMID 12928150, 18242949, 19248796]; PON2 [PMID 16141008, 18242949].
CDK5R1 has its state changed by PRKCE [PMID 16793902, 18242949]; PRKD1 [PMID 15471852, 18242949]; PTGDR2 [PMID 16256979, 18242949]; PTGIR [PMID 18242949]; PTH [PMID 16094769, 18242949]; RYR1 [PMID 16372898, 18242949, 18719443, 19191329]; SCT [PMID 1220513, 18242949]; SLCO1B1 [PMID 16479312, 18242949]; SPHK1 [PMID 18242949]; STIM1 [PMID 18242949, 18439569]; TGFA [PMID 9263032, 11527950, 18242949]; TGFB1 [PMID 15703175, 18242949]; TNF [PMID 18242949, 18704935, 23747339, 26609140]; TRPA1 [PMID 17314320, 17684094, 18242949, 19507004]; TRPC1 [PMID 18242949, 24953315]; TRPC6 [PMID 11535132, 14551041, 18242949, 21562303]; TRPM2 [PMID 18242949, 22036725]; TRPM7 [PMID 18242949, 19515901]; TRPV1 [PMID 11606325, 16597917, 17332266, 17508023, 18242949, 19602228]; TRPV2 [PMID 18242949]; TRPV4 [PMID 18242949, 18355916]; TRPV5 [PMID 18242949, 23747339]; TRPV6 [PMID 17292493, 18242949, 19996302, 21146870, 30170189]; VEGFA [PMID 14551041, 18242949, 30524369].
CDK5R1 is affected by (-)-epigallocatechin 3-gallate [PMID 22079256]; 17beta-estradiol [PMID 20404318, 30165855, 31614463]; 2,2',5,5'-tetrachlorobiphenyl [PMID 36804509]; 4-hydroxyphenyl retinamide [PMID 16570282]; 5-fluorouracil [PMID 15205334]; CGP 52608 [PMID 28238834]; Ca ++ [PMID 18242949]; Calpeptin [PMID 18242949]; Copper [PMID 24690739]; FR900359 [PMID 37730182]; Licochalcone B [PMID 33647349]; Mercury [PMID 16823088]; N(alpha)-methyl-L-tryptophan [PMID 31054353]; Silver [PMID 26014281]; Zinc deficiency [PMID 18593933]; all-trans-retinoic acid [PMID 17045167, 33167477]; antimycin A [PMID 33512557]; aristolochic acid A [PMID 33212167]; arsenite(3-) [PMID 18242949]; azoxystrobin [PMID 33512557]; benzo[a]pyrene [PMID 19146932, 26314263, 27901495, 32234424]; camptothecin [PMID 33770205]; cannabidiol [PMID 28025562]; cisplatin [PMID 33545341]; cobalt dichloride [PMID 26314263].
CDK5R1 is affected by cytarabine [PMID 33770205]; deguelin [PMID 33512557]; disodium selenite [PMID 16705456]; disulfiram [PMID 24690739]; dorsomorphin [PMID 27188386]; doxorubicin [PMID 15205334]; ethyl methanesulfonate [PMID 23649840]; fenpyroximate [PMID 33512557]; formaldehyde [PMID 20655997, 23649840]; hydroxyurea [PMID 33770205]; metformin [PMID 29309887]; methyl methanesulfonate [PMID 23649840]; methylmercury chloride [PMID 23179753, 26272509, 27188386]; methylmercury(1+) [PMID 26314263]; nickel atom [PMID 25583101]; ochratoxin A [PMID 26314263]; paclitaxel [PMID 29309887]; panobinostat [PMID 33770205]; pesticide [PMID 28396702]; phenylmercury acetate [PMID 27188386]; picoxystrobin [PMID 33512557]; potassium chromate [PMID 22079256]; pyrimidifen [PMID 33512557]; quercetin [PMID 21632981]; raloxifene hydrochloride [PMID 19059307].
CDK5R1 is affected by tamoxifen [PMID 19059307]; tebufenpyrad [PMID 33512557]; tributylstannane [PMID 26314263]; trichostatin A [PMID 24935251, 26272509, 27188386, 33770205]; tunicamycin [PMID 22378314]; valproic acid [PMID 29154799]; vorinostat [PMID 26272509, 27188386].
CDK5R1 is in a complex with RORA.